# MYB_MYB3R-_AND_R2R3-_TYPE_MYB-_ENCODING_GENES

Organism: Arabidopsis thaliana
Source: PlantGSEA

MYB ,MYB3R- and R2R3- type MYB- encoding genes

Genes (131):
MYB81 MYB87 MYB89 MYB111 MYB101 MYB22 MYB7 MYB93 MYB92 MYB65 MYB11 MYB60 MYB78 MYB73 MYB3 MYB4 MYB56 RAX2 MYB59 MYB24 MYB88 MYB32 MYB3R2 MYB98 MYB108
MYB26 MYB117 MYB0 MYB33 MYB42 MYB305 MYB74 MYB54 MYB68 MYB20 MYB10 PC-MYB1 AS1 AT4G17780 MYB104 MYB23 FLP MYB94 MYB96 MYB122 MYB82 MYB43 MYB106 MYB19 PAP1
MYB61 MYB102 MYB45 MYB9 MYB105 MYB3R-4 MYB51 MYB109 MYB4R1 MYB62 LAF1 MYBR1 MYB121 HOS10 MYB80 TDF1 MYB29 MYB47 MYB64 MYB83 MYB113 MYB58 AtMYB103 MYB3R-5 MYB72
MYB99 MYB34 MYB69 MYB16 MYB49 MYB14 MYB46 MYB57 MYB86 MYB112 MYB66 MYB120 MYB6 MYB5 MYB41 MYB107 MYB2 MYB95 MYB40 MYB77 MYB84 MYB52 MYB79 MYB70 MYB76
MYB55 MYB37 MYB21 MYB114 MYB36 MYB115 MYB25 MYB119 MYB110 MYB63 MYB100 MYB28 MYB17 MYB48 MYB50 MYB67 MYB30 TT2 MYB97 MYB85 MYB27 MYB1 MYB15 MYB90 MYB116
MYB13 MYB3R-3 MYB53 MYB31 CDC5 MYB12

Collection: other
